Pentose and Glucuronate interconversions (SABIO-RK pathway)
Class: Carbohydrate Metabolism

1. D-Altronate <-> H2O + 2-Dehydro-3-deoxy-D-gluconate
   L-fuconate dehydratase (EC 4.2.1.68): Xanthomonas campestris XCC4069 (Q8P3K2)
2. NAD+ + D-Altronate <-> NADH + H+ + D-Tagaturonate
3. D-Mannonate <-> H2O + 2-Dehydro-3-deoxy-D-gluconate
4. NAD+ + D-Mannonate <-> NADH + H+ + D-Fructuronate
5. UTP + alpha-D-Glucose 1-phosphate <-> Diphosphate + UDP-D-glucose
   UTP---glucose-1-phosphate uridylyltransferase (EC 2.7.7.9): Arabidopsis thaliana UGP3 (F4IY62); Homo sapiens UGP2 (Q16851); Solanum tuberosum P19595
   UDP-N-acetylglucosamine diphosphorylase (EC 2.7.7.23): Arabidopsis thaliana
   inhibitors (-): UDP
   cofactors: Mg2+
6. UTP + D-Glucuronate 1-phosphate <-> Diphosphate + UDPglucuronate
   UTP-monosaccharide-1-phosphate uridylyltransferase (EC 2.7.7.64): Pisum sativum USP (Q5W915)
   glucuronate-1-phosphate uridylyltransferase (EC 2.7.7.44): Hordeum vulgare
7. UTP + 1-Phospho-alpha-D-glucuronate <-> Diphosphate + UDPglucuronate
8. UTP + D-Glucose 1-phosphate <-> Diphosphate + UDPglucose
   UTP---glucose-1-phosphate uridylyltransferase (EC 2.7.7.9): Acer pseudoplatanus; Arabidopsis thaliana UGP2 (F4KGY8), UGP2 (Q9M9P3); Bos taurus UGP2 (Q07130); Cucumis melo Q19TV8; Escherichia coli; Felis silvestris catus; Homo sapiens UGP2 (Q16851); Hordeum vulgare Q43772; Oryctolagus cuniculus; Saccharomyces cerevisiae; Solanum tuberosum P19595; Sorghum bicolor
   UDP-N-acetylglucosamine diphosphorylase (EC 2.7.7.23): Escherichia coli glmU (P0ACC7); Sus scrofa
   glucose-1-phosphate cytidylyltransferase (EC 2.7.7.33): Salmonella typhi rfbF (Q8Z5I4)
   UTP-monosaccharide-1-phosphate uridylyltransferase (EC 2.7.7.64): Cucumis melo USP (Q0GZS3); Pisum sativum USP (Q5W915)
   activators (+): Glycerate 3-phosphate
   inhibitors (-): D-Galactose 1-phosphate; Phosphate; UDP; UDPgalactose
   cofactors: Mg2+
9. NAD+ + beta-D-Glucose <-> NADH + H+ + D-Glucono-1,5-lactone
   glucose 1-dehydrogenase (EC 1.1.1.47): Anas platyrhynchos; Bacillus subtilis gdh (P12310); Bos taurus; Cavia porcellus; Columba sp.; Gallus gallus; Homo sapiens H6PD (O95479); Lagothrix lagotricha; Mus musculus H6pd (Q8CFX1); Paralabrax clathratus; Pituophis catenifer; Rattus norvegicus; Scomber scombrus; Sulfolobus solfataricus gdh (O93715); Sus scrofa
   inhibitors (-): Glucose 6-phosphate; NADPH
10. NADP+ + beta-D-Glucose <-> H+ + NADPH + D-Glucono-1,5-lactone
   glucose 1-dehydrogenase (EC 1.1.1.47): Bacillus subtilis gdh (P12310); Bos taurus; Sulfolobus solfataricus gdh (O93715); Sus scrofa
   inhibitors (-): Glucose 6-phosphate
11. H2O + p-Nitrophenyl-beta-D-xylopyranoside <-> D-Xylose + p-Nitrophenol
   alpha-N-arabinofuranosidase (EC 3.2.1.55): Arabidopsis thaliana BXL1 (Q9FGY1), ASD1 (Q9SG80)
   xylan 1,4-beta-xylosidase (EC 3.2.1.37): Arabidopsis thaliana BXL4 (Q9FLG1); Geobacillus stearothermophilus xynB2 (Q09LZ0); Selenomonas ruminantium Xsa (O52575); Thermoanaerobacter saccharolyticum xynB (P36906)
   beta-glucuronidase (EC 3.2.1.31): Escherichia coli uidA (P05804)
   inhibitors (-): Benzyl-1-thio-beta-D-xylopyranoside; N-Bromoacetyl-beta-D-xylopyranosylamine; Xylose
12. NADP+ + L-Gulonate <-> H+ + NADPH + D-Glucuronate
   alcohol dehydrogenase (NADP+) (EC 1.1.1.2): Gallus gallus; Homo sapiens AKR1A1 (P14550); Mus musculus; Sus scrofa AKR1A1 (P50578)
   aldehyde reductase (EC 1.1.1.21): Bos taurus; Homo sapiens AKR1B1 (P15121); Oryctolagus cuniculus AKR1B1 (P15122); Sus scrofa AKR1B1 (P80276)
   With NAD(+) or NADP(+) as acceptor (EC 1.1.1): Mus musculus
   glucuronate reductase (EC 1.1.1.19): Homo sapiens
   D-galacturonate reductase (EC 1.1.1.365): Trichoderma reesei gar1 (Q3ZFI7)
   inhibitors (-): p-Hydroxymercuribenzoate
13. NAD+ + L-Gulonate <-> NADH + H+ + 3-Dehydro-L-gulonate
   L-gulonate 3-dehydrogenase (EC 1.1.1.45): Homo sapiens CRYL1 (Q9Y2S2); Oryctolagus cuniculus CRYL1 (P14755)
   activators (+): Phosphate
   inhibitors (-): Cibacron blue 3GA; Ethylmalonate; Malonate
14. 2 Ferricytochrome c + Ribitol <-> D-Ribulose + 2 Ferrocytochrome c
15. NAD+ + Ribitol <-> NADH + H+ + D-Ribulose
   L-iditol 2-dehydrogenase (EC 1.1.1.14): Bos taurus SORD (Q58D31); Oryctolagus cuniculus; Ovis aries SORD (P07846)
   activators (+): NaCl
16. D-Ribulose 5-phosphate + Formaldehyde <-> D-Arabino-6-hexulose 3-phosphate
   3-hexulose-6-phosphate synthase (EC 4.1.2.43): Methylococcus capsulatus MCA3043;MCA3049 (Q602L4)
   cofactors: Mg2+
17. D-Ribulose 5-phosphate + Formaldehyde <-> 3-Oxohexulose 6-phosphate
18. H2O + D-Xylono-1,4-lactone <-> D-Xylonate
19. NAD+ + L-Arabitol <-> NADH + H+ + L-Arabinose
   L-iditol 2-dehydrogenase (EC 1.1.1.14): Oryctolagus cuniculus; Ovis aries SORD (P07846)
   aldehyde reductase (EC 1.1.1.21): Candida intermedia
20. NADP+ + L-Arabitol <-> H+ + NADPH + L-Arabinose
   alcohol dehydrogenase (NADP+) (EC 1.1.1.2): Mus musculus; Sus scrofa AKR1A1 (P50578)
   aldehyde reductase (EC 1.1.1.21): Candida intermedia; Oryctolagus cuniculus AKR1B1 (P15122)
   With NAD(+) or NADP(+) as acceptor (EC 1.1.1): Pyricularia oryzae; Trichoderma reesei xyl1 (Q876L8)
21. NAD+ + L-Arabitol <-> NADH + H+ + L-Xylulose
   L-arabinitol 4-dehydrogenase (EC 1.1.1.12): Trichoderma reesei lad1 (Q96V44)
22. NAD+ + L-Arabitol <-> NADH + H+ + L-Ribulose
   L-iditol 2-dehydrogenase (EC 1.1.1.14): Ovis aries SORD (P07846)
23. alpha-D-Xylulose <-> alpha-D-Xylose
   xylose isomerase (EC 5.3.1.5): Bacillus coagulans A0A290GAT0; Lactobacillus brevis xylA (P29443); Lactococcus lactis subsp. lactis xylA (Q9CFG7); Streptomyces sp.; Streptomyces violaceoruber xylA (P14405)
   cofactors: Co2+; Mg2+; Mn2+
24. D-Arabinose <-> D-Ribulose
25. NAD+ + H2O + 2,5-Dioxopentanoate <-> NADH + H+ + 2-Oxoglutarate
   2,5-dioxovalerate dehydrogenase (EC 1.2.1.26): Acinetobacter baylyi ACIAD0131 (Q6FFQ0); Azospirillum brasilense LhpG (Q08IB7), Q08IC0, araE (Q1JUP4)
   aldehyde dehydrogenase (NAD+) (EC 1.2.1.3): Bacillus subtilis gucD (P42236)
26. H2O + NADP+ + 2,5-Dioxopentanoate <-> H+ + NADPH + 2-Oxoglutarate
   2,5-dioxovalerate dehydrogenase (EC 1.2.1.26): Acinetobacter baylyi ACIAD0131 (Q6FFQ0); Azospirillum brasilense LhpG (Q08IB7), Q08IC0, araE (Q1JUP4); Pseudomonas putida PP_3602 (Q88GW5)
   aldehyde dehydrogenase (NAD+) (EC 1.2.1.3): Bacillus subtilis gucD (P42236)
27. NADP+ + Mannitol <-> H+ + NADPH + D-Fructose
   D-arabinitol dehydrogenase (NADP+) (EC 1.1.1.287): Uromyces fabae ARD1 (Q4R0J7)
   aldehyde reductase (EC 1.1.1.21): Bos taurus
28. NADP+ + D-Galactose <-> H+ + NADPH + D-Galactono-1,5-lactone
   D-xylose 1-dehydrogenase (NADP+) (EC 1.1.1.179): Sus scrofa DHDH (Q9TV69)
   trans-1,2-dihydrobenzene-1,2-diol dehydrogenase (EC 1.3.1.20): Canis familiaris DHDH (Q9TV68); Macaca fuscata DHDH (Q7JK39); Oryctolagus cuniculus DHDH (Q9TV70); Sus scrofa DHDH (Q9TV69)
   glucose 1-dehydrogenase (EC 1.1.1.47): Oncorhynchus mykiss; Sulfolobus solfataricus gdh (O93715)
29. CTP + D-Ribitol 5-phosphate <-> Diphosphate + CDPribitol
   D-ribitol-5-phosphate cytidylyltransferase (EC 2.7.7.40): Haemophilus influenzae bcs1 (Q48230); Staphylococcus aureus tarJ' (Q2G1C4), tarI' (Q2G2C4)
30. NAD+ + D-Ribitol 5-phosphate <-> NADH + H+ + D-Ribulose 5-phosphate
   ribitol-5-phosphate 2-dehydrogenase (EC 1.1.1.137): Lactobacillus casei
31. NADP+ + D-Ribitol 5-phosphate <-> H+ + NADPH + D-Ribulose 5-phosphate
   ribitol-5-phosphate 2-dehydrogenase (NADP+) (EC 1.1.1.405): Haemophilus influenzae bcs1 (Q48230); Staphylococcus aureus tarJ' (Q2G1C4), tarI' (Q2G2C4)
   activators (+): CTP
32. n H2O + Pectin <-> n Methanol + Pectate
33. H+ + NADPH + L-Glyceraldehyde <-> NADP+ + Glycerol
   glycerol 2-dehydrogenase (NADP+) (EC 1.1.1.156): Trichoderma reesei gld2 (Q0GYU4)
   glycerol dehydrogenase (NADP+) (EC 1.1.1.72): Trichoderma reesei gld1 (Q0GYU5)
   alcohol dehydrogenase (NADP+) (EC 1.1.1.2): Gallus gallus
   aldehyde reductase (EC 1.1.1.21): Homo sapiens AKR1B1 (P15121)
   trans-1,2-dihydrobenzene-1,2-diol dehydrogenase (EC 1.3.1.20): Canis familiaris DHDH (Q9TV68); Macaca fuscata DHDH (Q7JK39)
34. NAD+ + H2O + 3-Deoxy-D-glucosone <-> NADH + 2-Dehydro-3-deoxy-D-gluconate
35. D-Xylulose 1-phosphate <-> Glycerone phosphate + Glycolaldehyde
   fructose-bisphosphate aldolase (EC 4.1.2.13): Homo sapiens ALDOB (P05062)
36. H2O + p-Nitrophenyl-beta-D-glucuronide <-> D-Glucuronate + p-Nitrophenol
   beta-glucuronidase (EC 3.2.1.31): Escherichia coli uidA (P05804)
37. Acceptor + UDPglucuronate <-> UDP + beta-D-Glucuronide
38. NADP+ + Gulonate <-> H+ + NADPH + Glucuronate
   aldehyde reductase (EC 1.1.1.21): Homo sapiens AKR1B10 (O60218), AKR1B1 (P15121)
39. NAD+ + 2-Dehydro-3-deoxy-D-gluconate <-> NADH + H+ + (4S)-4,6-Dihydroxy-2,5-dioxohexanoate
40. ATP + 2-Dehydro-3-deoxy-D-gluconate <-> ADP + 6-Phospho-2-dehydro-3-deoxy-D-gluconate
   dehydrogluconokinase (EC 2.7.1.13): Cupriavidus necator kguK (Q0K080)
   cofactors: Mg2+
41. 2 NAD+ + H2O + UDP-D-glucose <-> 2 NADH + H+ + UDPglucuronate
   UDP-glucose 6-dehydrogenase (EC 1.1.1.22): Saccharum hybrid
   inhibitors (-): UDPxylose
42. 2 NAD+ + H2O + UDPglucose <-> 2 NADH + H+ + UDPglucuronate
   UDP-glucose 6-dehydrogenase (EC 1.1.1.22): Arabidopsis thaliana UGD4 (Q9FM01), UGD3 (Q9LF33), UGD2 (Q9LIA8); Escherichia coli ugd (P76373); Homo sapiens UGDH (O60701); Lilium longiflorum; Phaseolus vulgaris; Streptococcus pyogenes hasB (P0C0F4); Zea mays
   inhibitors (-): UDPgalacturonate; UDPxylose
43. NAD+ + D-Xylose <-> NADH + H+ + D-Xylonolactone
   glucose 1-dehydrogenase (EC 1.1.1.47): Oncorhynchus mykiss; Sulfolobus solfataricus gdh (O93715); Sus scrofa
   inositol 2-dehydrogenase (EC 1.1.1.18): Bacillus subtilis iolG (P26935)
   L-arabinose 1-dehydrogenase [NAD(P)+] (EC 1.1.1.376): Azospirillum brasilense araA (Q53TZ2)
   D-xylose 1-dehydrogenase (EC 1.1.1.175): Arthrobacter nicotinovorans; Caulobacter vibrioides xylB (B8H1Z0)
   D-xylose 1-dehydrogenase (NADP+) (EC 1.1.1.179): Halobacterium volcanii
44. NADP+ + D-Xylose <-> H+ + NADPH + D-Xylonolactone
   D-xylose 1-dehydrogenase (NADP+) (EC 1.1.1.179): Arthrobacter nicotinovorans xdh (Q8GAK6); Canis familiaris DHDH (Q9TV68); Halobacterium volcanii; Macaca fuscata DHDH (Q7JK39); Oryctolagus cuniculus DHDH (Q9TV70); Sus scrofa DHDH (Q9TV69)
   glucose 1-dehydrogenase (EC 1.1.1.47): Oncorhynchus mykiss; Sulfolobus solfataricus gdh (O93715); Sus scrofa
   L-arabinose 1-dehydrogenase [NAD(P)+] (EC 1.1.1.376): Azospirillum brasilense araA (Q53TZ2)
   activators (+): KCl; Magnesium chloride
   inhibitors (-): D-Lyxose; NAD+
45. NADH + H+ + D-Xylose <-> NAD+ + Xylitol
   aldehyde reductase (EC 1.1.1.21): Candida intermedia; Candida tenuis XYL1 (O74237)
   With NAD(+) or NADP(+) as acceptor (EC 1.1.1): Trichoderma reesei xyl1 (Q876L8)
   activators (+): 2,2,2-Trifluoroethylamine; 2-Fluoroethylamine; Ethanolamine; Ethylamine; Methylamine; NH3; Propargylamine; Propylamine
46. D-Xylose <-> D-Xylulose
   xylose isomerase (EC 5.3.1.5): Arthrobacter sp.; Bacillus coagulans A0A290GAT0; Lactobacillus brevis xylA (P29443); Lactococcus lactis subsp. lactis xylA (Q9CFG7); Streptomyces sp.; Streptomyces violaceoruber xylA (P14405); Thermoanaerobacterium sp. P77995; Thermoanaerobacterium thermosulfurigenes xylA (P19148); Thermus thermophilus xylA (P26997)
   activators (+): Mn2+
   inhibitors (-): Xylitol
   cofactors: Co2+; Mg2+; Mn2+
47. ATP + D-Glucuronate <-> ADP + 1-Phospho-alpha-D-glucuronate
48. ATP + D-Glucuronate <-> ADP + D-Glucuronate 1-phosphate
   glucuronokinase (EC 2.7.1.43): Arabidopsis thaliana GLCAK1 (Q93ZC9)
   cofactors: Mg2+
49. D-Glucuronate <-> D-Fructuronate
50. ATP + 3-Dehydro-L-gulonate <-> ADP + 3-Dehydro-L-gulonate 6-phosphate
51. NAD+ + 3-Dehydro-L-gulonate <-> NADH + H+ + (4R,5S)-4,5,6-Trihydroxy-2,3-dioxohexanoate
52. NADP+ + 3-Dehydro-L-gulonate <-> H+ + NADPH + (4R,5S)-4,5,6-Trihydroxy-2,3-dioxohexanoate
53. 3-Dehydro-L-gulonate <-> CO2 + L-Xylulose
54. H+ + NADPH + D-Ribulose <-> NADP+ + D-Arabitol
   D-arabinitol dehydrogenase (NADP+) (EC 1.1.1.287): Uromyces fabae ARD1 (Q4R0J7)
55. ATP + D-Ribulose <-> ADP + D-Ribulose 5-phosphate
56. D-Arabino-6-hexulose 3-phosphate <-> D-Fructose 6-phosphate
   6-phospho-3-hexuloisomerase (EC 5.3.1.27): Methylococcus capsulatus
57. D-Xylonate <-> H2O + 2-Dehydro-3-deoxy-D-xylonate
   xylonate dehydratase (EC 4.2.1.82): Halobacterium volcanii
58. L-Arabinose <-> L-Ribulose
   L-arabinose isomerase (EC 5.3.1.4): Alicyclobacillus acidocaldarius araA (Q2VMT2); Bacillus halodurans araA (Q9KBQ2); Geobacillus stearothermophilus araA (Q9S467); Lactobacillus plantarum araA (A9J246); Lactobacillus sakei araA (Q38UH2); Thermotoga maritima araA (Q9WYB3); Thermotoga neapolitana araA (Q8RMB9)
   xylose isomerase (EC 5.3.1.5): Actinoplanes missouriensis; Arthrobacter sp.
   activators (+): Co2+; Mg2+; Mn2+
   cofactors: Co2+; Mn2+
59. ATP + L-Xylulose <-> ADP + L-Xylulose 1-phosphate
60. L-Xylulose <-> L-Lyxose
   L-rhamnose isomerase (EC 5.3.1.14): Escherichia coli
61. ATP + L-Xylulose <-> ADP + L-Xylulose 5-phosphate
62. ATP + L-Ribulose <-> ADP + L-Ribulose 5-phosphate
63. alpha-D-Xylose <-> D-Xylulose
   xylose isomerase (EC 5.3.1.5): Bacillus coagulans A0A290GAT0; Lactobacillus brevis xylA (P29443); Lactococcus lactis subsp. lactis xylA (Q9CFG7); Streptomyces sp.; Streptomyces violaceoruber xylA (P14405)
   cofactors: Co2+; Mg2+; Mn2+
64. D-Ribulose 5-phosphate <-> D-Xylulose 5-phosphate
   ribulose-phosphate 3-epimerase (EC 5.1.3.1): Escherichia coli alsE (P32719); Oryza sativa Os09g0505700 (Q9SE42); Solanum tuberosum Q43843; Spinacia oleracea RPE (Q43157); Streptococcus pyogenes rpe (Q9A1H8)
   cofactors: Co2+; Mn2+; Zn2+
65. Pectate <-> Pectate + 4-(4-Deoxy-alpha-D-gluc-4-enuronosyl)-D-galacturonate
66. H2O + Pectate <-> Pectate + 4-(4-Deoxy-beta-D-gluc-4-enuronosyl)-D-galacturonate
67. H2O + Pectate <-> Pectate + Digalacturonate
   polygalacturonase (EC 3.2.1.15): Gibberella fujikuroi PGA (Q07181)
68. H2O + Pectate <-> Pectate + 4-(4-Deoxy-alpha-D-gluc-4-enuronosyl)-D-galacturonate
69. H2O + beta-D-Glucuronide <-> Alcohol + D-Glucuronate
70. 6-Phospho-2-dehydro-3-deoxy-D-gluconate <-> D-Glyceraldehyde 3-phosphate + Pyruvate
71. H2O + D-Xylonolactone <-> D-Xylonate
   xylono-1,4-lactonase (EC 3.1.1.68): Halobacterium volcanii xacC (D4GP31)
   cofactors: Mg2+
72. NAD+ + Xylitol <-> NADH + H+ + Xylulose
   L-xylulose reductase (EC 1.1.1.10): Homo sapiens DCXR (Q7Z4W1); Mesocricetus auratus DCXR (Q91XV4); Mus musculus Dcxr (Q91X52); Rattus norvegicus Dcxr (Q920P0)
   L-iditol 2-dehydrogenase (EC 1.1.1.14): Oryctolagus cuniculus
73. NAD+ + Xylitol <-> NADH + H+ + D-Xylulose
   L-iditol 2-dehydrogenase (EC 1.1.1.14): Bos taurus SORD (Q58D31); Ovis aries SORD (P07846); Rattus norvegicus Sord (P27867)
   D-xylulose reductase (EC 1.1.1.9): Candida sp. (strain HA167) O74230; Saccharomyces cerevisiae XYL2 (Q07993)
   activators (+): NaCl
74. NADP+ + Xylitol <-> H+ + NADPH + L-Xylulose
   L-xylulose reductase (EC 1.1.1.10): Aspergillus niger lxrA (G3YG17); Caenorhabditis elegans dhs-21 (Q21929); Cavia porcellus DCXR (Q920N9); Homo sapiens DCXR (Q7Z4W1); Mesocricetus auratus DCXR (Q91XV4); Mus musculus Dcxr (Q91X52); Rattus norvegicus Dcxr (Q920P0); Trichoderma reesei lxr3 (G0RH19)
   With NAD(+) or NADP(+) as acceptor (EC 1.1.1): Trichoderma reesei lxr4 (G0RNA2)
75. NADP+ + Xylitol <-> H+ + NADPH + D-Xylose
   aldehyde reductase (EC 1.1.1.21): Candida intermedia; Candida tenuis XYL1 (O74237); Cryptococcus flavus; Homo sapiens AKR1B1 (P15121); Oryctolagus cuniculus AKR1B1 (P15122); Rattus norvegicus Akr1b1 (P07943); Sus scrofa AKR1B1 (P80276)
   alcohol dehydrogenase (NADP+) (EC 1.1.1.2): Gallus gallus; Homo sapiens AKR1A1 (P14550); Mus musculus
   glycerol dehydrogenase (NADP+) (EC 1.1.1.72): Trichoderma reesei gld1 (Q0GYU5)
   prostaglandin-F synthase (EC 1.1.1.188): Bos taurus AKR1C3 (P52897)
   With NAD(+) or NADP(+) as acceptor (EC 1.1.1): Mus musculus; Trichoderma reesei xyl1 (Q876L8)
   glucuronate reductase (EC 1.1.1.19): Homo sapiens
   activators (+): Sulfate
   inhibitors (-): Citrate; Iodoacetic acid; Phenobarbital; Quercetin; Rutin; p-Hydroxymercuribenzoate
76. O2 + Xylitol <-> Xylose + H2O2
77. NAD+ + Xylitol <-> NADH + H+ + L-Xylulose
78. ATP + D-Xylulose <-> ADP + D-Xylulose 5-phosphate
   xylulokinase (EC 2.7.1.17): Aspergillus niger; Homo sapiens
79. H+ + NADPH + D-Xylulose <-> NADP+ + D-Arabitol
   D-arabinitol dehydrogenase (NADP+) (EC 1.1.1.287): Uromyces fabae ARD1 (Q4R0J7)
80. D-Xylulose <-> D-Lyxose
   D-lyxose ketol-isomerase (EC 5.3.1.15): Cohnella laeviribosi A3E7Z6
   xylose isomerase (EC 5.3.1.5): Arthrobacter sp.
   cofactors: Mn2+
81. H+ + 3-Dehydro-L-gulonate 6-phosphate <-> CO2 + L-Xylulose 5-phosphate
   3-dehydro-L-gulonate-6-phosphate decarboxylase (EC 4.1.1.85): Escherichia coli ulaD (P39304)
82. H2O + (4R,5S)-4,5,6-Trihydroxy-2,3-dioxohexanoate <-> CO2 + L-Xylonate
83. H2O + (4R,5S)-4,5,6-Trihydroxy-2,3-dioxohexanoate <-> CO2 + L-Lyxonate
84. NAD+ + D-Arabitol <-> NADH + H+ + D-Xylulose
85. NAD+ + D-Arabitol <-> NADH + H+ + D-Ribulose
   L-iditol 2-dehydrogenase (EC 1.1.1.14): Ovis aries SORD (P07846)
86. D-Fructose 6-phosphate <-> 3-Oxohexulose 6-phosphate
87. 2-Dehydro-3-deoxy-D-xylonate <-> Pyruvate + Glycolaldehyde
   4-hydroxy-2-oxovalerate aldolase (EC 4.1.3.39): Burkholderia xenovorans LB400 bphI (P51015)
   Aldehyde-lyases (EC 4.1.2): Escherichia coli hpcH (Q47098)
   cofactors: Co2+; Mn2+
88. L-Xylulose 1-phosphate <-> Glycerone phosphate + Glycolaldehyde
89. L-Ribulose 5-phosphate <-> L-Xylulose 5-phosphate
90. L-Ribulose 5-phosphate <-> D-Xylulose 5-phosphate
   L-ribulose-5-phosphate 4-epimerase (EC 5.1.3.4): Escherichia coli araD (P08203)
   cofactors: Co2+; Mg2+; Mn2+; Zn2+
91. 4-(4-Deoxy-alpha-D-gluc-4-enuronosyl)-D-galacturonate <-> 2 5-Dehydro-4-deoxy-D-glucuronate
92. H2O + 4-(4-Deoxy-alpha-D-gluc-4-enuronosyl)-D-galacturonate <-> D-Galacturonate + 5-Dehydro-4-deoxy-D-glucuronate
93. H2O + 4-(4-Deoxy-beta-D-gluc-4-enuronosyl)-D-galacturonate <-> D-Galacturonate + 5-Dehydro-4-deoxy-D-glucuronate
94. H2O + Digalacturonate <-> 2 D-Galacturonate
95. 5-Dehydro-4-deoxy-D-glucuronate <-> (4S)-4,6-Dihydroxy-2,5-dioxohexanoate
96. H+ + NADPH + D-Galacturonate <-> NADP+ + L-Galactonate
   alcohol dehydrogenase (NADP+) (EC 1.1.1.2): Gallus gallus
   aldehyde reductase (EC 1.1.1.21): Oryctolagus cuniculus AKR1B1 (P15122)
   D-galacturonate reductase (EC 1.1.1.365): Trichoderma reesei gar1 (Q3ZFI7)
97. D-Galacturonate <-> D-Tagaturonate
98. L-Galactonate <-> H2O + 2-Dehydro-3-deoxy-L-galactonate
   L-fuconate dehydratase (EC 4.2.1.68): Xanthomonas campestris XCC4069 (Q8P3K2)